Pathway figure: Glycolysis/gluconeogenesis pathway
Paper: Novel proteins associated with risk for coronary heart disease or stroke among postmenopausal women identified by in-depth plasma proteome profiling. Ross L Prentice, et al. Genome Med. 2010;2(7):48-48. PMC2923740, F2

Caption: Glycolysis/gluconeogenesis pathway. Enzymes identified in stroke experiments are indicated by shading. Red and yellow indicate increased and no change in cases compared to controls, respectively. Gray indicates proteins identified but not quantified.
